A lipid-related gene of Danio rerio (LIPID MAPS Proteome Database).

Function: Required for normal morphology of late endosomes and/or lysosomes in neurons. Binds phosphatidylinositol 3,5-bisphosphate (PtdIns(3,5)P2) (By similarity). {ECO:0000250}.
Similarity: Contains 1 CRAL-TRIO domain. {ECO:0000255 PROSITE- ProRule:PRU00056}.
Subcellular Location: Golgi apparatus, trans-Golgi network membrane {ECO:0000250}; Peripheral membrane protein {ECO:0000250}. Early endosome membrane {ECO:0000250}; Peripheral membrane protein {ECO:0000250}. Cytoplasmic vesicle, clathrin-coated vesicle {ECO:0000250}.

This is clvs2, clavesin 2 (Danio rerio).